CYP2B6, cytochrome P450, family 2, subfamily B, polypeptide 6 (Macaca mulatta)

Lipid-related gene in the LIPID MAPS Proteome Database (LMP013976). Gene ID 678687. UniProt Q6GUQ8.

Synonyms: CYP2B30;
Alternate names: cytochrome P450 2B6; cytochrome P450 CYP2B30;
Map Location: chromosome:19
KEGG pathways: Arachidonic acid metabolism; Drug metabolism - cytochrome P450; Metabolic pathways; Metabolism of xenobiotics by cytochrome P450; Retinol metabolism
GO function: heme binding (IEA); iron ion binding (IEA); oxidoreductase activity, acting on paired donors, with incorporation or reduction of molecular oxygen, reduced flavin or flavoprotein as one donor, and incorporation of one atom of oxygen (IEA)
Domains: Cytochrome P450; Cytochrome P450, E-class, group I; Cytochrome P450, E-class, group I, CYP2B-like; Cytochrome P450, conserved site